MNXR165552: lutein Delta4-Delta5-isomerase

Reaction: lutein (MNXM1371524) = (3R,3'S)-zeaxanthin (MNXM61494)
Mass and charge balanced.
Compounds:
- lutein (MNXM1371524; chebi:28838), C40H56O2, charge 0, SMILES CC1=C[C@H](O)CC(C)(C)[C@H]1/C=C/C(C)=C/C=C/C(C)=C/C=C/C=C(C)/C=C/C=C(C)/C=C/C1=C(C)C[C@@H](O)CC1(C)C
- (3R,3'S)-zeaxanthin (MNXM61494; chebi:138919), C40H56O2, charge 0, SMILES CC1=C(/C=C/C(C)=C/C=C/C(C)=C/C=C/C=C(C)/C=C/C=C(C)/C=C/C2=C(C)C[C@H](O)CC2(C)C)C(C)(C)C[C@H](O)C1
EC numbers: 5.3.3.22 (lutein isomerase)

The same reaction in each source database:
- KEGG R12003 (lutein Delta4-Delta5-isomerase): Lutein <=> meso-Zeaxanthin
- MetaCyc RXN-19294: lutein <=> meso-zeaxanthin
- Rhea 12729: lutein = (3R,3'S)-zeaxanthin
- ModelSEED rxn48007: Lutein = (3R,3'S)-beta,beta-carotene-3,3'-diol
